Coenzyme A biosynthesis in Mycoplasma mycoides subsp. mycoides SC (strain CCUG 32753 / NCTC 10114 / PG1)

Class: Cofactor biosynthesis

Sub-pathway: CoA from (R)-pantothenate
Step 4 of 5: Phosphopantetheine adenylyltransferase, gene coaD (MSC_0272), UniProt Q6MTX3, EC 2.7.7.3
  (R)-4'-phosphopantetheine + ATP + H(+) = 3'-dephospho-CoA + diphosphate [RHEA:19801]
  Cofactors: Mg(2+)
  Location: Cytoplasm
  Evidence for the pathway: by sequence model
